Lucanthone
Homo sapiens, Comparative Toxicogenomics Database, MeSH D008154

Lucanthone results in decreased expression of mRNA:
- ALDH1L2, ANLN, ANXA3, ARHGAP11A, ARHGAP11B, ASNS, ASPM, ATAD2, AURKA, AURKB, BIRC5, BLM, BRCA1, BRCA2, BUB1, BUB1B, C5orf34, CCNA2, CCNB1, CCNB2, CDC20, CDC25C, CDC45, CDC6, CDCA2, CDK1, CDKN3, CENPA, CENPE, CENPF, CENPI, CENPK, CENPL, CENPU, CEP55, CIP2A, CIT, CKAP2L, CKS1B, CLDN1, CLGN, CMKLR2, DDIT3, DEPDC1, DEPDC1B, DIAPH3, DLEU2, DLGAP5, DNA2, DTL, ECT2, EFEMP1, ERCC6L, ESCO2, ESPL1, EXO1, EXOSC8, EZH2, RUMY1, FANCI, FBXO5, FLG, FOXM1, GBP1, GPX8, GTPBP2, H1-3, H1-4, H1-5, H2AC12, H2AC13, H2AC14, H2AC16, H2AC21, H2AC4, H2BC14, H2BC4, H2BC7, H2BC8, H2BC9, H3C12, H3C13, H3C15, H3C2, H3C4, H3C7, H4C11, H4C12, H4C2, H4C3, H4C4, HJURP, HMGB2, HMMR, IL18, IQGAP3, KIF11, KIF14, KIF15, KIF20A, KIF20B, KIF22, KIF23, KIF2C, KIF4A, KIF4B, KIFC1, KNL1, LAMP3, LIN9, MAD2L1, MBOAT1, MCM10, MCM8, MELK, MKI67, MND1, MOCOS, MTFR2, MYBL2, NCAPG, NCAPG2, NCAPH, NDC80, NEK2, NEMP1, NIBAN1, NUF2, NUSAP1, ORC6, PBK, PCLAF, PHGDH, PLK1, PLK4, POLE2, PRC1, PRIM1, PRR11, PSAT1, PSMC3IP, RACGAP1, RAD51, RAD51AP1, RRM2, SGO1, SGO2, SHCBP1, SLC1A4, SMC4 (PMID 21148553)
- SPAG5, SPC25, SPDL1, STMN1, TOP2A, TPX2, TTK, UBE2T, WDR76, XRCC2, ZWINT (PMID 21148553)

Lucanthone results in increased expression of mRNA:
- ABCA12, ACTA2, AQP3, CCN3, CDKN1A, CLCA2, CST1, CST2, CTSD, CXCL10, CXCL8, CYP1A1, DHCR24, DNAI3, DPP4, GDF15, GPNMB, H4C14, HMGCS1, ICAM1, IDI1, IFI30, IL24, IL6, ITGA3, LRP1, LXN, MMP1, MSMO1, MX1, NR4A2, OTUB2, PSG5, PSG7, PSG9, PTCHD4, PXDN, SAT1, SCUBE1, SECTM1, SERPINB2, SHC4, SPATA18, SULF2, TCP11L2, TFPI2, TIPARP, TMEM45A, TNFSF15, TP53I3, TP53INP1, TRIM22 (PMID 21148553)

Lucanthone results in increased expression of protein:
- CTSD (PMID 21148553)

Effects on cell and tissue processes:
- Lucanthone promotes the reaction [Vorinostat results in increased apoptotic process], in Breast, Cell Line, Tumor (PMID 21148553)
- Lucanthone results in increased apoptotic process, in Breast, Cell Line, Tumor (PMID 21148553)
- ATG7 protein affects the reaction [Lucanthone results in decreased autophagy], in Breast, Cell Line, Tumor (PMID 21148553)
- Lucanthone results in decreased autophagy, in Breast, Cell Line, Tumor (PMID 21148553)
